BioModels BIOMD0000001079, file cellcycle_bistableapc.xml: cellcycle_bistableapc

Publication: doi:10.1371/journal.pcbi.1009008

Models the production and degradation of cyclin B that drives the early embryonic cell cycle.
Cyclin B is degraded by APC/C. The activity of APC/C is modelled not through biochemical interactions, but through a "functional response curve". This can be ultrasensitive (with the parameter alpha = 0). In this case, the system does not oscillate. Importantly, the response can be made bistable and the form of the bistability can be easily prescribed. With a bistable response, the system oscillates.
The uploaded file corresponds to the model used for Figs.3H, I in the publication.


Species
- CycCdk: initial 0

Reactions
1. _J0: (nothing) => CycCdk
   rate = ks
2. _J1: CycCdk => (nothing)
   rate = bdeg * CycCdk * APC

Rules and equations
- d(APC)/dt = 1 / epsilon * (CycCdk^n / ((K * Xi(APC, alpha, r))^n + CycCdk^n) - APC)

Functions
- Xi(x, alpha, r) = 1 + alpha * x * (x - 1) * (x - r)

Parameters
ks = 1.1; bdeg = 0.1; APC = 0; epsilon = 0.01; n = 15; K = 20; alpha = 4.16; r = 0.5